Working model of SecR-regulated MAs assimilation in strain NyZ550
Widespread atypical response regulator SecR governs bacterial growth on methylamines through the serine cycle. Jia Xu, et al. Commun Biol. 2026;9(NA). PMC13199381, F7

MAs (including TMA/DMA/MMA) are imported into the cell via MA transporters. Intracellular MAs trigger activation of the transcription of oxidative demethylation pathway genes and secR1 gene expression through an unidentified sensor system. SecR1 subsequently activates transcription of the serine cycle genes driven by Psga and Pppc promoters. Additionally, SecR1-mediated activation of Pppc enhances secR2 expression. SecR1 and SecR2 collectively form a regulatory pool (SecR pool) that co-activates Psga, Pppc and PsecR1. This cascade rapidly upregulates MA oxidation and serine cycle pathways, converting MAs into one-carbon units for biomass synthesis. Notably, SecR proteins are intrinsically unstable and undergo rapid degradation in the cytoplasm. Orange-red bold arrows: activation of transcription; Dashed lines: hypothetical components or reactions

Text mining of the figure suggests these Homo sapiens genes: MMD, HLA-DMA, SHMT2, SCTR, PRDX1, HPR, FH, CLEC4D, MCIDAS, GCK, MAP4K2, FAM20C, C1QA, C1QB, C1QC, C1R, C1S
